A KEGG ortholog group

## Pathways
  Cytoskeleton in muscle cells (map04820)

Name of this ortholog: myozenin
KEGG ortholog K26050
Symbol: MYOZ

## Genes in model organisms
  Homo sapiens (human): MYOZ2, MYOZ1, MYOZ3
  Mus musculus (house mouse): Myoz3, Myoz2, Myoz1
  Rattus norvegicus (rat): Myoz2, Myoz1, Myoz3
